RBM7 (RNA binding motif protein 7)
Homo sapiens, PhosphoSitePlus regulatory sites

Protein type: RNA-binding
UniProt: Q9Y580

Modified sites with a known effect (2):
- S136 phosphorylation: QIIQRSFsSPENFQR | function: molecular association, regulation | protein binding: 14-3-3 beta (induced); GADD45A (disrupted) | note: 14-3-3 protein binding | PMID 25189701
- S204 phosphorylation: QRKVRMNsYPYLADR | function: molecular association, regulation | protein binding: 14-3-3 beta (induced); GADD45A (disrupted) | note: 14-3-3 protein binding | PMID 25189701
